CYP2A6 (Homo sapiens): relations recorded in Recon X
The pairs below are inferred automatically from reactions and complexes. Any citations are for those, not for the pair itself.

CYP2A6 catalyses a step that follows the step catalysed by ACSL1 [PMID 9694844, 9784915]; ACSL3 [PMID 9694844, 9784915]; ACSL4 [PMID 9694844, 9784915]; ACSL5 [PMID 9694844, 9784915]; EPHX1; HSD17B2 [PMID 8099587, 9380738, 11940569]; HSD17B7 [PMID 9380738, 12732193]; SLC27A2 [PMID 9694844, 9784915]; STS [PMID 2668275, 6957717, 10337002, 12038704].
CYP2A6 catalyses a step that precedes the step catalysed by ACSL1 [PMID 9694844, 9784915]; ACSL3 [PMID 9694844, 9784915]; ACSL4 [PMID 9694844, 9784915]; ACSL5 [PMID 9694844, 9784915]; EPHX1; SLC27A2 [PMID 9694844, 9784915].
CYP2A6 controls consumption of 17beta-estradiol [PMID 9380738]; arachidonate [PMID 8651708]; benzo[a]pyrene; coumarin [PMID 8819299, 9827545, 10616189, 11237731, 11376561, 11393269 and 34 more]; dibenzo[a,l]pyrene; estrone [PMID 10337002, 12038704].
CYP2A6 controls production of 11,12-EET [PMID 8651708]; 14,15-EET [PMID 8651708]; 16alpha-hydroxyestrone [PMID 10337002, 12038704]; 2-hydroxy-17beta-estradiol [PMID 9380738]; 5,6-EET [PMID 8651708]; 8,9-EET [PMID 8651708]; FAD [PMID 8651708]; umbelliferone [PMID 9827545, 10616189, 11376561, 11393269, 11927840, 12401345 and 6 more].